Lipoprotein biosynthesis (N-acyl transfer) in Rickettsia conorii (strain ATCC VR-613 / Malish 7)

Class: Protein modification

Member: Apolipoprotein N-acyltransferase, gene lnt (RC0495), UniProt Q92IC5, EC 2.3.1.269
  N-terminal S-1,2-diacyl-sn-glyceryl-L-cysteinyl-[lipoprotein] + a glycerophospholipid = N-acyl-S-1,2-diacyl-sn-glyceryl-L-cysteinyl-[lipoprotein] + a 2-acyl-sn-glycero-3-phospholipid + H(+) [RHEA:48228]
  Location: Cell inner membrane; Multi-pass membrane protein
  Evidence for the pathway: by sequence model
